Reaction: deoxyuridine:orthophosphate 2-deoxy-D-ribosyltransferase
KEGG reaction R02484
Also called: deoxyuridine:orthophosphate ribosyltransferase

## Equation
Deoxyuridine + Orthophosphate <=> Uracil + 2-Deoxy-D-ribose 1-phosphate

## Compounds
* Orthophosphate (C00009, H3PO4)
* Uracil (C00106, C4H4N2O2)
* Deoxyuridine (C00526, C9H12N2O5)
* 2-Deoxy-D-ribose 1-phosphate (C00672, C5H11O7P)

## Substrate-product pairs
* Uracil / Deoxyuridine (RC00063)

## Pathways
* Pyrimidine metabolism (map00240)
* Metabolic pathways (map01100)

## Enzymes
* and (EC 2.4.2.2)
* and (EC 2.4.2.3)
* 2.4.2.24 1,4-beta-D-xylan synthase (EC 2.4.2.4)
* purine-nucleoside phosphorylase (EC 2.4.2.1)

## Orthologs
* pyrimidine-nucleoside phosphorylase (pdp, K00756)
* uridine phosphorylase (udp, UPP, K00757): human UPP2, UPP1; E. coli udp
* thymidine phosphorylase (deoA, TYMP, K00758): human TYMP; E. coli deoA
* purine-nucleoside phosphorylase (punA, PNP, K03783): human PNP; budding yeast PNP1; E. coli xapA
* purine-nucleoside phosphorylase (deoD, K03784): E. coli deoD

## Cross-references
* RHEA: 22827
